SynGO synapse annotation of Atp8a1
Organism: Mus musculus
Type: Gene Ontology causal activity model
Rationale: Figure 3, S6d: "To identify AP-3-dependent cargo more comprehensively, we used mass spectrometry (MS) with isotopic labeling by tandem mass tags (TMTs) to compare the protein composition of SVs from WT and mocha mice (Supplementary Table 1). ... However, the biggest reduction other than the AP-3 subunits themselves involved the phospholipid flippase ATP8A1, followed closely by its auxiliary subunit TMEM30A (CDC50a)" Figure 4: Loss of AP-3 redistributes ATP8A1 away from SVs. Figure 5: Loss of ATP8A1 impairs release at high frequency. Figure 6: Loss of ATP8A1 reduces the SV association of synapsin. Figure 7: Interaction with synapsin mediates the function of ATP8A1 in transmitter release.. Experimental description: "Atp8a1 knockout (strain no. 006433), Vamp2 knockout (strain no. 006380) and Syt1 knockout (strain no. 002478) mice were obtained from The Jackson Laboratory." antibody; ATP8A1 rabbit polyclonal (1:300 dilution, catalog no. 21565-1-AP) from Proteintech
Gene products: Atp8a1

Annotated activities:
1. activity of Atp8a1 [PMID 37723322]
   occurs in: synaptic vesicle membrane (part of glutamatergic synapse (part of hippocampal formation)) [PMID 37723322]